# LTA4H, leukotriene A-4 hydrolase-like (Macaca mulatta)

Lipid-related gene in the LIPID MAPS Proteome Database (LMP014330). Gene ID 713038.

Alternate names: leukotriene A-4 hydrolase-like;
Map Location: chromosome:11